L-Phenylalanine (cpd00066) in ModelSEED biochemistry

formula C9H11NO2, charge 0, mass 165.0; SMILES [NH3+][C@@H](Cc1ccccc1)C(=O)[O-]; InChIKey COLNVLDHVKWLRT-QMMMGPOBSA-N

Synonyms: (2S)-2-ammonio-3-phenylpropanoate; (2S)-2-azaniumyl-3-phenylpropanoate; (S)-alpha-Amino-beta-phenylpropionic acid; 2S-alpha-phenylalanine; F; L-phe; endophenyl; phe

KEGG C00079; MetaCyc PHE; ChEBI 58095; BiGG phe__L

Formed in:
- H+ + Pretyrosine => H2O + CO2 + L-Phenylalanine (rxn00490, EC 4.2.1.51, 4.2.1.91)
- L-Aspartate + Phenylpyruvate <=> Oxaloacetate + L-Phenylalanine (rxn00494, EC 2.6.1.70)
- 2-Phenylacetamide => L-Phenylalanine (rxn00496, EC 1.11.1.7)
- L-Glutamine + Phenylpyruvate <=> L-Phenylalanine + 2-Oxoglutaramate (rxn01001, EC 2.6.1.64)
- L-Tryptophan + Phenylpyruvate <=> L-Phenylalanine + Indolepyruvate (rxn01002, EC 2.6.1.28)
- L-Phenylalanine [outside] + H+ [outside] <=> L-Phenylalanine [inside] + H+ [inside] (rxn05306, EC 2.A.3.1.-)
- L-Phenylalanine [inside] <=> L-Phenylalanine [outside] (rxn09118)
- H+ [outside] + Phenylalanine [outside] <=> L-Phenylalanine [inside] + H+ [inside] (rxn11337)
- Cathinone => L-Phenylalanine (rxn12108)
- L-Phenylalanine [outside] + H+ [third compartment] <=> L-Phenylalanine [inside] + H+ [inside] (rxn12449)
- H2O + Gly-Phe <=> Glycine + L-Phenylalanine (rxn12846, EC 3.4.11.2)
- H2O + Angiotonin <=> L-Phenylalanine + Angiotensin (1-7) (rxn16377, EC 3.4.17.23)
- H2O [inside] + ATP [inside] + L-Phenylalanine [outside] => ADP [inside] + Phosphate [inside] + L-Phenylalanine [inside] + H+ [inside] (rxn18584, EC 3.6.3.22)
- 3 H2O + 2 H+ + Ergotamine => L-Alanine + L-Phenylalanine + L-Proline + Lysergic acid (rxn21781)
- 2 L-Phenylalanine [outside] + 2 H+ [outside] <=> 2 L-Phenylalanine [inside] + 2 H+ [inside] (rxn40745)
- L-Alanine => Pyruvate + L-Phenylalanine (rxn48224)
- H2O + N-Acetyl-L-phenylalanine <=> Acetate + L-Phenylalanine (rxn53652)
- H2O + [des-Arg(9)]-bradykinin <=> L-Phenylalanine + [des-Phe(8), des-Arg(9)]-bradykinin (rxn55482)
- H2O + Apelin-13 <=> L-Phenylalanine + apelin-12 (rxn55488)
- H2O + [Pyr1]apelin-13 <=> L-Phenylalanine + [Pyr1]apelin-12 (rxn55497)
- H2O + apelin-17 <=> L-Phenylalanine + apelin-16 (rxn55498)
- H2O + H+ + an N-acyl-L-phenylalanine <=> Carboxylic acid + L-Phenylalanine (rxn55606)
- H2O + N-hexadecanoyl-L-phenylalanine <=> L-Phenylalanine + Palmitate (rxn55609)
- H2O + N-octadecanoyl-L-phenylalanine <=> L-Phenylalanine + ocdca (rxn55610)
- H2O + N-(4Z,7Z,10Z,13Z,16Z,19Z-docosahexaenoyl)-L-phenylalanine <=> L-Phenylalanine + Docosahexaenoic acid (rxn55611)
- Phenylpyruvate + L-Kynurenine => H2O + L-Phenylalanine + Kynurenate (rxn56018)
- Phenylpyruvate + L-Kynurenine <=> L-Phenylalanine + 4-(2-Aminophenyl)-2,4-dioxobutanoate (rxn56019)
- L-Phenylalanine [inside] + Na+ [inside] <=> L-Phenylalanine [outside] + Na+ [outside] (rxn56493)
- H2O + Ochratoxin A <=> L-Phenylalanine + ochratoxin alpha (rxn58414)
- H2O + Asp-Phe <=> L-Aspartate + L-Phenylalanine (rxn60012)
Consumed in:
- H2O + ATP + L-Phenylalanine => PPi + AMP + H+ + D-Phenylalanine (rxn00485, EC 5.1.1.11)
- ATP + L-Phenylalanine => PPi + H+ + N-Adenylyl-L-phenylalanine (rxn00486, EC 2.7.7.54)
- H2O + NAD + L-Phenylalanine <=> NADH + NH3 + H+ + Phenylpyruvate (rxn00487, EC 1.4.1.20)
- H2O + O2 + L-Phenylalanine => NH3 + H2O2 + Phenylpyruvate (rxn00488, EC 1.4.3.2)
- O2 + L-Phenylalanine => H2O + CO2 + 2-Phenylacetamide (rxn00489, EC 1.11.1.21, 1.11.1.7)
- Pyruvate + L-Phenylalanine <=> L-Alanine + Phenylpyruvate (rxn00491, EC 2.6.1.58)
- Acetyl-CoA + L-Phenylalanine <=> CoA + H+ + N-Acetyl-L-phenylalanine (rxn00492, EC 2.3.1.53)
- 2-Oxoglutarate + L-Phenylalanine <=> L-Glutamate + Phenylpyruvate (rxn00493, EC 2.6.1.1, 2.6.1.5)
- L-Phenylalanine <=> NH3 + (E)-Cinnamate (rxn00495, EC 4.3.1.24, 4.3.1.25)
- L-Phenylalanine + H+ => CO2 + Phenethylamine (rxn00497, EC 4.1.1.28, 4.1.1.53)
- O2 + L-Phenylalanine + Tetrahydrobiopterin => H2O + L-Tyrosine + Dihydrobiopterin (rxn01315, EC 1.14.16.1)
- O2 + L-Phenylalanine + Tetrahydrobiopterin => L-Tyrosine + 4a-Hydroxytetrahydrobiopterin (rxn04989, EC 1.14.16.1)
- 0.4928 L-Glutamate + 0.7723 Glycine + 0.5051 L-Alanine + 0.6114 L-Lysine + 0.2801 L-Aspartate + 0.3653 L-Arginine + 0.4928 L-Glutamine + 0.4091 L-Serine + 0.2145 L-Methionine + 0.1028 L-Tryptophan + 0.3329 L-Phenylalanine + 0.2097 L-Tyrosine + 0.1073 L-Cysteine + 0.6555 L-Leucine + 0.1546 L-Histidine + 0.3041 L-Proline + 0.2801 L-Asparagine + 0.5807 L-Valine + 0.3526 L-Threonine + 0.5107 L-Isoleucine <=> Protein (rxn05296)
- ATP + L-Phenylalanine + tRNA(Phe) <=> PPi + AMP + H+ + L-Phenylalanyl-tRNA(Phe) (rxn06444, EC 6.1.1.20)
- ATP + Glycine + L-Phenylalanine <=> ADP + Phosphate + H+ + Gly-Phe (rxn09913)
- ATP + L-Alanine + L-Phenylalanine <=> ADP + Phosphate + H+ + Ala-Phe (rxn09914)
- ATP + L-Serine + L-Phenylalanine <=> ADP + Phosphate + H+ + Ser-Phe (rxn09915)
- ATP + L-Phenylalanine + L-Threonine <=> ADP + Phosphate + H+ + Thr-Phe (rxn09916)
- ATP + L-Methionine + L-Phenylalanine <=> ADP + Phosphate + H+ + Met-Phe (rxn09917)
- L-Phenylalanine + 4-methylthio 2-oxobutyrate <=> L-Methionine + Phenylpyruvate (rxn11200, EC 2.6.1.28)
- L-Phenylalanine + p-hydroxyphenylpyruvate <=> L-Tyrosine + Phenylpyruvate (rxn11201, EC 2.6.1.57)
- L-Phenylalanine + 4MOP <=> L-Leucine + Phenylpyruvate (rxn11209)
- L-Phenylalanine + 3MOP <=> Phenylpyruvate + L-Isoleucine (rxn11210)
- 430.6 ATP + 3.6 L-Glutamate + 9.2 Glycine + 8.6 L-Alanine + 7.2 L-Lysine + 3.1 L-Aspartate + 4.1 L-Arginine + 6.4 L-Glutamine + 5.1 L-Serine + 2.5 L-Methionine + 1.7 L-Tryptophan + 3.8 L-Phenylalanine + 2.7 L-Tyrosine + 3.4 L-Cysteine + 8.7 L-Leucine + 1.5 L-Histidine + 3.5 L-Proline + 5.9 L-Asparagine + 7.2 L-Valine + 5.6 L-Threonine + 6.1 L-Isoleucine <=> 430.6 ADP + 430.6 Phosphate + 100 PROT (rxn11295)
- L-Phenylalanine => Protocatechualdehyde (rxn12082)
- ATP [inside] + L-Phenylalanine [outside] + tRNA(Phe) [outside] <=> PPi [outside] + AMP [outside] + H+ [outside] + L-Phenylalanyl-tRNA(Phe) [outside] (rxn12973)
- L-Phenylalanine + 4-methylthio 2-oxobutyrate <=> L-Methionine + 2-oxo-3-p-tolylpropanate (rxn13915)
- L-Phenylalanine <=> L-Homophenylalanine (rxn14188)
- 2 NADPH + 2 O2 + L-Phenylalanine + 2 H+ => 3 H2O + 2 NADP + CO2 + (Z)-Phenylacetaldehyde oxime (rxn14209, EC 1.14.13.124)
- 2 NADPH + 2 O2 + L-Phenylalanine + 2 H+ => 3 H2O + 2 NADP + CO2 + (E)-Phenylacetaldoxime (rxn16422, EC 1.14.13.124)
- NADPH + O2 + L-Phenylalanine => H2O + NADP + N-Hydroxy-L-phenylalanine (rxn16423, EC 1.14.13.124)
- ATP + L-Phenylalanine + PHE-tRNAs <=> PPi + AMP + 2 H+ + Charged-PHE-tRNAs (rxn20537, EC 6.1.1.20)
- O2 + L-Phenylalanine + TETRA-H-BIOPTERIN => L-Tyrosine + 4alpha-hydroxy-5,6,7,8-tetrahydrobiopterin (rxn20538, EC 1.14.16.1)
- ATP + L-Phenylalanine + Jasmonate <=> PPi + AMP + H+ + (-) jasmonic acid L-phenylalanine (rxn20913, EC 6.3.-.-, 6.3.2.z)
- ATP + L-Phenylalanine + Jasmonic-Acids <=> PPi + AMP + H+ + Jasmonoyl-Phenylalanines (rxn20930, EC 6.3.-.-)
- 2 NADPH + 2 O2 + L-Phenylalanine + 2 H+ => 3 H2O + 2 NADP + CO2 + N-Benzylformamide (rxn23961, EC 1.14.13.124)
- H2O + O2 + L-Phenylalanine + H+ => CO2 + NH3 + H2O2 + alpha-Tolualdehyde (rxn25282, EC 4.1.1.109)
- ATP + L-Phenylalanine + Indoleacetate <=> PPi + AMP + H+ + IAA-Phe (rxn25362, EC 6.3.-.-)
- ATP + L-Phenylalanine + NRPS-PCP-Proteins <=> PPi + AMP + (3R)-3-amino-4-phenylbutan-2-one-[NRPS-pcp] (rxn25764)
- L-Phenylalanine + PD00413 <=> MONOMER0-163 (rxn28136)
- CO2 + L-Phenylalanine => Pretyrosine (rxn30626)
- NADPH + O2 + L-Phenylalanine => NADP + CO2 + (Z)-Phenylacetaldehyde oxime (rxn30843)
- 0.378 L-Glutamate + 0.74 Glycine + 0.624 L-Alanine + 0.38 L-Lysine + 0.417 L-Aspartate + 0.319 L-Arginine + 0.529 L-Serine + 0.372 L-Methionine + 0.272 L-Tryptophan + 0.336 L-Phenylalanine + 0.307 L-Tyrosine + 0.423 L-Leucine + 0.358 L-Histidine + 0.483 L-Proline + 0.474 L-Valine + 0.467 L-Threonine + 0.423 L-Isoleucine + 0.231 L-Cystine <=> Amino acid (rxn31586)
- 1.527 L-Glutamate + 0.044 Glycine + 1.153 L-Alanine + 5.7e-05 L-Lysine + 0.414 L-Aspartate + 0.096 L-Arginine + 0.612 L-Serine + 0.123 L-Methionine + 0.004 L-Tryptophan + 0.313 L-Phenylalanine + 0.244 L-Tyrosine + 1.509 L-Leucine + 0.091 L-Histidine + 0.762 L-Proline + 0.249 L-Valine + 0.175 L-Threonine + 0.464 L-Isoleucine + 0.031 L-Cystine <=> Protein (rxn31601)
- NADPH + O2 + L-Phenylalanine <=> H2O + NADP + CO2 + H+ + phenylacetaldoxime (rxn33722, EC 1.14.13.-)
- L-Phenylalanine <=> L-Phenylalanine_biomass (rxn34290)
- L-Phenylalanine => Tropate (rxn39766)
- L-Phenylalanine <=> L-beta-Phenylalanine (rxn40128, EC 5.4.3.10)
- L-Phenylalanine <=> D-beta-Phenylalanine (rxn40129, EC 5.4.3.11)
- 2 ATP + S-Adenosyl-L-methionine + L-Phenylalanine + Anthranilate => 2 PPi + 2 AMP + S-Adenosyl-homocysteine + 2 H+ + Cyclopeptine (rxn40280, EC 6.3.2.40)
- L-Phenylalanine + 2-Oxo acid <=> Phenylpyruvate + L-Amino acid (rxn40283)
- O2 + L-Phenylalanine + Tetrahydrobiopterin => 4a-Hydroxytetrahydrobiopterin + 3-Hydroxy-L-phenylalanine (rxn40463, EC 1.14.16.7)
- 2 ATP + L-Serine + L-Phenylalanine => 2 ADP + 2 Phosphate + 2 H+ + 3-benzyl-6-(hydroxymethyl)-DKP (rxn41159)
- L-Phenylalanine + 3-[(2S,5R)-5-hydroxy-7-oxabicyclo[4.1.0]heptan-2-yl]-2-oxopropanoate <=> Phenylpyruvate + (2S)-2-amino-3-[(1R,2S,5R,6S)-5-hydroxy-7-oxabicyclo[4.1.0]heptan-2-yl]propanoate (rxn42115)
- O2 + L-Phenylalanine + Tetrahydrobiopterin => L-Tyrosine + 4alpha-hydroxy-5,6,7,8-tetrahydrobiopterin (rxn42194)
- 3 ATP + L-Phenylalanine + L-2-aminooctanedioate + 9-N-methoxy-tryptophan + CPD-17983 <=> 3 PPi + 3 AMP + 3 H+ + CPD-17990 (rxn42832)
- O2 + L-Phenylalanine + Tetrahydrobiopterin => 4alpha-hydroxy-5,6,7,8-tetrahydrobiopterin + 3-Hydroxy-L-phenylalanine (rxn43390, EC 1.14.16.7)
- O2 + L-Phenylalanine + FORMYL-THF-GLU-N <=> L-Tyrosine + CPD-14931 (rxn43606)
- O2 + L-Phenylalanine + Reduced flavin <=> H2O + 2 H+ + Flavin + N-Hydroxy-L-phenylalanine (rxn43930)
- ATP + L-Phenylalanine + CPD-17917 <=> PPi + AMP + H+ + CPD-17918 (rxn44746)
- L-Alanine + L-Phenylalanine + H+ + L-Proline + Lysergic acid + Acceptor <=> 3 H2O + Ergotamine + Donor-H2 (rxn45262)
- 2 O2 + L-Phenylalanine + 2 Reduced flavin <=> 3 H2O + CO2 + 2 H+ + N-Benzylformamide + 2 Flavin (rxn45467, EC 1.14.14.40)
- ATP + S-Adenosyl-L-methionine + L-Phenylalanine + CPD-17918 <=> PPi + AMP + S-Adenosyl-homocysteine + 2 H+ + CPD-17919 (rxn46798)
- 2 ATP + S-Adenosyl-L-methionine + L-Phenylalanine + Anthranilate => 2 PPi + 2 AMP + S-Adenosyl-homocysteine + 2 H+ + (3S)-3-benzyl-4-methyl-3,4-dihydro-1H-1,4-benzodiazepine-2,5-dione (rxn47216)
- ATP + L-Phenylalanine + PHE-tRNAs <=> PPi + AMP (rxn47831, EC 6.1.1.20)
- ATP + L-Phenylalanine + ACP <=> PPi + AMP + (3R)-3-amino-4-phenylbutan-2-one-[NRPS-pcp] (rxn48359)
- O2 + L-Phenylalanine + reduced [NADPH--hemoprotein reductase] <=> H2O + 2 H+ + N-Hydroxy-L-phenylalanine + oxidized [NADPH--hemoprotein reductase] (rxn49660)
- L-Phenylalanine + tetrahydro-4-hydroxyphenylpyruvate <=> Phenylpyruvate + tetrahydrotyrosine (rxn50142)
- 2 O2 + L-Phenylalanine + 2 reduced [NADPH--hemoprotein reductase] <=> 3 H2O + CO2 + 2 H+ + (E)-Phenylacetaldoxime + 2 oxidized [NADPH--hemoprotein reductase] (rxn50160)
- 2 ATP + S-Adenosyl-L-methionine + L-Phenylalanine + Anthranilate => 2 PPi + 2 AMP + S-Adenosyl-homocysteine + 2 H+ + cyclopeptine (rxn50341)
- L-Phenylalanine + Oleate <=> H2O + N-(9Z-octadecenoyl)-L-phenylalanine (rxn53119)
- L-Phenylalanine + Arachidonate <=> H2O + N-(5Z,8Z,11Z,14Z-eicosatetraenoyl)-L-phenylalanine (rxn53122)
- 2 ATP + L-Phenylalanine + 3 H+ + Benzoate + 2 Donor-H2 <=> 2 PPi + 2 AMP + 2 Sulfur-Acceptors + N-benzoyl-L-phenylalaninol (rxn54667)
- L-Phenylalanine <=> D-Phenylalanine (rxn54734)
- 2 ATP + L-Phenylalanine + Benzoate + N-benzoyl-L-phenylalaninol <=> 2 PPi + 2 AMP + H+ + asperphenamate (rxn55150)
- 6 ATP + 3 S-Adenosyl-L-methionine + 3 L-Phenylalanine + 3 (R)-2-hydroxy-3-methylbutyrate <=> 6 PPi + 6 AMP + 3 S-Adenosyl-homocysteine + 6 H+ + beauvericin (rxn55229)
- L-Phenylalanine + 2-Oxobutyrate <=> Phenylpyruvate + (S)-2-Aminobutanoate (rxn56027)
- L-Phenylalanine + L-Lactate <=> H2O + N-[(S)-lactoyl]-L-phenylalanine (rxn56152)
- Glyoxalate + L-Phenylalanine <=> Glycine + Phenylpyruvate (rxn56665)
- 12 ATP + L-Glutamate + L-Lysine + L-Aspartate + Ornithine + L-Phenylalanine + L-Cysteine + L-Leucine + L-Histidine + L-Asparagine + 3 L-Isoleucine => H2O + 12 PPi + 12 AMP + 12 H+ + Bacitracin A (rxn56737)
- ATP + L-Phenylalanine + a holo-[L-phenylalanyl-carrier protein] <=> PPi + AMP + a phenylalanyl-[L-phenylalanyl-carrier protein] (rxn58304)
- ATP + L-Phenylalanine + 7-carboxymellein <=> ADP + Phosphate + H+ + ochratoxin B (rxn58663)
- O2 + L-Phenylalanine + Tetrahydropteridine <=> 3-Hydroxy-L-phenylalanine + a 4a-hydroxytetrahydropteridine (rxn60275)
- ATP + 6 NADPH + S-Adenosyl-L-methionine + Acetyl-CoA + L-Phenylalanine + 8 H+ + 5 Malonyl-CoA => 4 H2O + 6 NADP + 6 CoA + 5 CO2 + PPi + AMP + S-Adenosyl-homocysteine + 5-benzyl-4-hydroxy-3-[(2R,6E,8E)-2-methyldeca-6,8-dienoyl]-1,5-dihydropyrrol-2-one (rxn60639)
- O2 + L-Phenylalanine + Tetrahydropteridine <=> L-Tyrosine + a 4a-hydroxytetrahydropteridine (rxn60661)